SWI5 (SGD:S000002553)
Organism: Saccharomyces cerevisiae S288C
Type: Gene Ontology causal activity model

Annotated activities:
- SWI5 has DNA-binding transcription factor activity, RNA polymerase II-specific [mutant phenotype: PMID 10319811]
- SWI5 has RNA polymerase II transcription regulatory region sequence-specific DNA binding [direct assay: PMID 3284746]
- SWI5 has mediator complex binding [mutant phenotype: PMID 11562354]
- SWI5 has mediator complex binding; input GAL11 [physical interaction: PMID 11562354]
- SWI5 acts in regulation of transcription by RNA polymerase II (part of G1/S transition of mitotic cell cycle) [mutant phenotype: PMID 10409653]
- SWI5 acts in positive regulation of transcription by RNA polymerase II (part of exit from mitosis) [mutant phenotype: PMID 9529390]
- SWI5 acts in positive regulation of mating type switching [mutant phenotype: PMID 6436497]
- SWI5 has sequence-specific DNA binding [high throughput direct assay: PMID 19111667]
- SWI5 has zinc ion binding [automatically integrated combinatorial: PMID 30358795]
Other statements:
- SWI5 (located in cytoplasm) [direct assay: PMID 8816483]
- SWI5 (located in nucleus) [direct assay: PMID 8816483]